ponceau 4R
Rattus norvegicus, Comparative Toxicogenomics Database, MeSH C576297

Interactions in context:
- [ponceau 4R co-treated with Allura Red AC Dye co-treated with 6-hydroxy-5-((p- sulfophenyl)azo)-2-naphthalenesulfonic acid disodium salt co-treated with Tartrazine co-treated with Amaranth Dye co-treated with brilliant blue co-treated with Indigo Carmine co-treated with Erythrosine co-treated with azo rubin S] results in decreased expression of CHRNA4 protein (PMID 23429044)
- [ponceau 4R co-treated with Allura Red AC Dye co-treated with 6-hydroxy-5-((p- sulfophenyl)azo)-2-naphthalenesulfonic acid disodium salt co-treated with Tartrazine co-treated with Amaranth Dye co-treated with brilliant blue co-treated with Indigo Carmine co-treated with Erythrosine co-treated with azo rubin S] results in increased expression of CHRNB2 protein (PMID 23429044)
- [Erythrosine co-treated with ponceau 4R co-treated with Allura Red AC Dye co-treated with 6-hydroxy-5-((p- sulfophenyl)azo)-2-naphthalenesulfonic acid disodium salt co-treated with Tartrazine co-treated with Amaranth Dye co-treated with brilliant blue co-treated with azo rubin S co-treated with Indigo Carmine] affects the expression of CYP1A1 protein (PMID 27852938)
- [Erythrosine co-treated with ponceau 4R co-treated with Allura Red AC Dye co-treated with 6-hydroxy-5-((p- sulfophenyl)azo)-2-naphthalenesulfonic acid disodium salt co-treated with Tartrazine co-treated with Amaranth Dye co-treated with brilliant blue co-treated with azo rubin S co-treated with Indigo Carmine] results in decreased expression of GRIN2A protein (PMID 31679476)
- [ponceau 4R co-treated with Allura Red AC Dye co-treated with 6-hydroxy-5-((p- sulfophenyl)azo)-2-naphthalenesulfonic acid disodium salt co-treated with Tartrazine co-treated with Amaranth Dye co-treated with brilliant blue co-treated with Indigo Carmine co-treated with Erythrosine co-treated with azo rubin S] results in decreased expression of GRIN2A protein (PMID 23429044)
- [ponceau 4R co-treated with Allura Red AC Dye co-treated with 6-hydroxy-5-((p- sulfophenyl)azo)-2-naphthalenesulfonic acid disodium salt co-treated with Tartrazine co-treated with Amaranth Dye co-treated with brilliant blue co-treated with Indigo Carmine co-treated with Erythrosine co-treated with azo rubin S] results in increased expression of GRIN2A protein (PMID 23429044)
- [Erythrosine co-treated with ponceau 4R co-treated with Allura Red AC Dye co-treated with 6-hydroxy-5-((p- sulfophenyl)azo)-2-naphthalenesulfonic acid disodium salt co-treated with Tartrazine co-treated with Amaranth Dye co-treated with brilliant blue co-treated with azo rubin S co-treated with Indigo Carmine] results in decreased expression of GRIN2B protein (PMID 31679476)
- [Erythrosine co-treated with ponceau 4R co-treated with Allura Red AC Dye co-treated with 6-hydroxy-5-((p- sulfophenyl)azo)-2-naphthalenesulfonic acid disodium salt co-treated with Tartrazine co-treated with Amaranth Dye co-treated with brilliant blue co-treated with azo rubin S co-treated with Indigo Carmine] results in decreased expression of GSTA1 protein (PMID 27852938)
- [Erythrosine co-treated with ponceau 4R co-treated with Allura Red AC Dye co-treated with 6-hydroxy-5-((p- sulfophenyl)azo)-2-naphthalenesulfonic acid disodium salt co-treated with Tartrazine co-treated with Amaranth Dye co-treated with brilliant blue co-treated with azo rubin S co-treated with Indigo Carmine] results in increased expression of GSTM1 protein (PMID 27852938)
- [Erythrosine co-treated with ponceau 4R co-treated with Allura Red AC Dye co-treated with 6-hydroxy-5-((p- sulfophenyl)azo)-2-naphthalenesulfonic acid disodium salt co-treated with Tartrazine co-treated with Amaranth Dye co-treated with brilliant blue co-treated with azo rubin S co-treated with Indigo Carmine] results in decreased expression of GSTT1 protein (PMID 27852938)
- [Erythrosine co-treated with ponceau 4R co-treated with Allura Red AC Dye co-treated with 6-hydroxy-5-((p- sulfophenyl)azo)-2-naphthalenesulfonic acid disodium salt co-treated with Tartrazine co-treated with Amaranth Dye co-treated with brilliant blue co-treated with azo rubin S co-treated with Indigo Carmine] results in increased expression of MKI67 protein (PMID 24941295)
- [Erythrosine co-treated with ponceau 4R co-treated with Allura Red AC Dye co-treated with 6-hydroxy-5-((p- sulfophenyl)azo)-2-naphthalenesulfonic acid disodium salt co-treated with Tartrazine co-treated with Amaranth Dye co-treated with brilliant blue co-treated with azo rubin S co-treated with Indigo Carmine] results in decreased expression of VIL1 protein (PMID 24941295)

Effects on cell and tissue processes:
- [Erythrosine co-treated with ponceau 4R co-treated with Allura Red AC Dye co-treated with 6-hydroxy-5-((p- sulfophenyl)azo)-2-naphthalenesulfonic acid disodium salt co-treated with Tartrazine co-treated with Amaranth Dye co-treated with brilliant blue co-treated with azo rubin S co-treated with Indigo Carmine] affects cilium organization, in Larynx, Trachea (PMID 24941295)
- [Erythrosine co-treated with ponceau 4R co-treated with Allura Red AC Dye co-treated with 6-hydroxy-5-((p- sulfophenyl)azo)-2-naphthalenesulfonic acid disodium salt co-treated with Tartrazine co-treated with Amaranth Dye co-treated with brilliant blue co-treated with azo rubin S co-treated with Indigo Carmine] affects locomotion involved in locomotory behavior (PMID 22323474)
